Scavenger receptor class B, member 2 and EV71 infection in RD cells
Scavenger Receptor B2 as a Receptor for Hand, Foot, and Mouth Disease and Severe Neurological Diseases. Seiya Yamayoshi, et al. Front Microbiol. 2012;3:32. PMC3277273, Figure 2

Scavenger receptor class B, member 2 and EV71 infection in RD cells. (A) Comparison of the structures of human and mouse SCARB2. The human and mouse SCARB2 proteins are type III transmembrane proteins consisting of 478 amino acids. The amino acid identity of human SCARB2 to mouse SCARB2 is 85.8%. Because mouse SCARB2 does not serve an efficient receptor, it is possible to identify the virus binding site using chimeric receptors including mouse and human sequences. The 63-amino-acid region that is encoded in exon 4 of the human SCARB2 gene plays an essential role in EV71 binding and infection. (B) Mechanism of EV71 infection in RD cells. The SCARB2 protein is located in the lysosomal and endosomal compartments and shuttles to the plasma membrane. This protein is able to bind EV71 when present at the cell surface. Hussain et al. () have shown that EV71 infection is dependent on the clathrin-mediated endocytosis pathway by knockdown of the expression of proteins that participate in clathrin-mediated endocytosis. EV71 infection is also inhibited when cells are treated with drugs that block acidification of the endosome.

Possible Homo sapiens genes, matched automatically to the figure's text: CLTB, CLTA, SCARB2, CLTC
